Hyperglycaemic microenvironment on the activation of microglia
Mechanisms of action of retinal microglia in diabetic retinopathy (Review). Yuyang Bai, et al. Int J Mol Med. 2025 Dec;56(6). PMC12488210, F3

Effects of hyperglycaemic microenvironment on the activation of microglia. Diabetes leads to elevated blood glucose levels, which activate several metabolic pathways: the polyol pathway, hexosamine pathway, PKC-β/δ pathway, AGE accumulation and ANG-II signalling. These pathways converge to activate NF-κB and increase ROS production. The interplay between NF-κB and ROS creates a positive feedback loop, further amplifying the inflammatory response. This results in the release of pro-inflammatory cytokines such as IL-6, TNF-α and IL-1β, ultimately promoting M1 polarization of immune cells and impairing M2 polarization. AGE, advanced glycation end products; ANG-II, angiotensin II; ROS, reactive oxygen species

Text mining of the figure suggests these Homo sapiens genes: PRKCB, ANGPT2, VPS51, NFKB1, IL6, TNF, IL13
